Ortholog: Alphavirus spike glycoprotein E2
KEGG ortholog K25126

## Pathways
- Viral genome structure (map03230)
- Virion - Flavivirus and Alphavirus (map03264)

## Functional classification
- KEGG Orthology (KO) > Brite Hierarchies > Viral protein families > Viral proteins
- Viral proteins > +ssRNA viruses > Alphavirus
- Virus entry [br03220.html] > Viral entry protein - human receptor protein interactions
- Virus entry [br03220.html] > Viral entry protein - non-protein receptor interactions

## References
- Khan AH et al. Complete nucleotide sequence of chikungunya virus and evidence for an internal polyadenylation site. J Gen Virol 83:3075-84 (2002) doi:10.1099/0022-1317-83-12-3075
- Weger-Lucarelli J et al. Dissecting the Role of E2 Protein Domains in Alphavirus Pathogenicity. J Virol 90:2418-33 (2015) doi:10.1128/JVI.02792-15
